Organism: Homo sapiens
Category: Metabolite Pathway / Drug Action

## Steps
1. Transport: 3 Sodium [Extracellular Space] + Calcium [Cytosol] => Calcium [Extracellular Space] + 3 Sodium [Cytosol]; transporter: Sodium/calcium exchanger 1 (SLC8A1)
2. Transport: Potassium [Cytosol] => Potassium [Extracellular Space]; transporter: Potassium channel subfamily K member 1 (KCNK1), ATP-sensitive inward rectifier potassium channel (IKATP) (KCNJ8, ABCC8, KCNJ11, ABCC9), Voltage-gated rapid delayed rectifying potassium channel (IKr) (KCNE2, KCNH2, ALG10B), Inward rectifier potassium channel (IK1) (KCNJ2, KCNJ4), Voltage-gated slow delayed rectifying potassium channel (IK5) (KCNQ1, KCNE1), Voltage-gated ultra rapid delayed rectifying potassium channel (DLG1, KCNA5), Voltage-gated rapidly activating transient outward delayed rectifying potassium channel (IKto) (KCNIP2, KCND3), Acetylcholine-activated potassium channel (IKACh) (KCNJ5, KCNJ3)
3. Transport: Sodium [Extracellular Space] + Potassium [Cytosol] => Sodium [Cytosol] + Potassium [Extracellular Space]; transporter: Potassium/sodium hyperpolarization-activated cyclic nucleotide-gated channel 4 (HCN4)
4. Transport: 3 Sodium [Cytosol] + 2 Potassium [Extracellular Space] => 3 Sodium [Extracellular Space] + 2 Potassium [Cytosol]; transporter: Sodium/potassium ATPase (ATP1B2, ATP1A1, ATP1B1, FXYD2, ATP1A4, ATP1A2, ATP1B3, ATP1A3)
5. Transport: Sodium [Extracellular Space] => Sodium [Cytosol]; transporter: Voltage-gated sodium channel (INa) (SCN5A, SNTB1, SNTB2, SNTA1)
6. Adenosine triphosphate [Cardiomyocyte, Cytosol] + Water [Cardiomyocyte, Cytosol] + Calcium [Cardiomyocyte, Cytosol] => Adenosine diphosphate [Cardiomyocyte, Cytosol] + Phosphate [Cardiomyocyte, Cytosol] + Calcium [Cardiomyocyte, sarcoplasmic reticulum]; catalysed by Sarcoplasmic/endoplasmic reticulum calcium ATPase 2 (ATP2A2) in sarcoplasmic reticulum; EC 3.6.3.8
7. Transport: Calcium [Extracellular Space] => Calcium [Cytosol]; transporter: Voltage-gated T-type calcium channel (ICaT) (CACNA1G, CACNA1H), Voltage-depenent L-type calcium channel (CACNA2D2, CACNB1, CACNA1C)
8. Transport: Calcium [Cytosol] => Calcium [sarcoplasmic reticulum]; transporter: Ryanodine receptor 2 (RYR2)
9. Troponin + Calcium => Calcium_Troponin; in Cytoplasm
10. Oxygen + NADPH + Phenytoin + Hydrogen Ion => Water + Phenytoin arene-oxide + NADP; catalysed by Cytochrome P450 2C9 (CYP2C9), Cytochrome P450 2C19 (CYP2C19); in Endoplasmic Reticulum Membrane
11. Phenytoin arene-oxide => Hydroxyphenytoin; in Endoplasmic Reticulum Membrane
12. Uridine diphosphate glucuronic acid + Hydroxyphenytoin => Uridine 5'-diphosphate + 4-Hydroxyphenytoin glucuronide; catalysed by UDP-glucuronosyltransferase 1-1 (SDF2L1, PDIA6, HSP90B1, PDIA4, DNAJB11, UGT1A1, HSPA5, HYOU1, PDIA2, PPIB, ERP29), UDP-glucuronosyltransferase 1-6 (UGT1A6), UDP-glucuronosyltransferase 1-4 (UGT1A4), UDP-glucuronosyltransferase 1-9 (UGT1A9); EC 5.3.4.1; in Endoplasmic Reticulum Membrane
13. Oxygen + Hydroxyphenytoin + NADPH + Hydrogen Ion => Water + Phenytoin catechol + NADP; catalysed by Cytochrome P450 2C19 (CYP2C19), Cytochrome P450 2C9 (CYP2C9), Cytochrome P450 3A4 (CYP3A4); in Endoplasmic Reticulum Membrane
14. S-Adenosylmethionine + Phenytoin catechol => Phenytoin methylcatechol + S-Adenosylhomocysteine; catalysed by Catechol O-methyltransferase (COMT); EC 2.1.1.6; in Endoplasmic Reticulum Membrane
15. Phenytoin catechol + NADP <=> Phenytoin quinone + NADPH; catalysed by NAD(P)H dehydrogenase [quinone] 1 (NQO1); EC 1.6.5.2; in Cytoplasm
16. Water + Phenytoin arene-oxide => Phenytoin dihydrodiol; catalysed by Cytochrome P450 2C19 (CYP2C19), Cytochrome P450 2E1 (CYP2E1), Epoxide hydrolase 1 (EPHX1), Cytochrome P450 1A2 (CYP1A2); EC 1.14.14.1; in Endoplasmic Reticulum Membrane
17. Phenytoin dihydrodiol => Phenytoin catechol; in Endoplasmic Reticulum Membrane

## Regulation
Activation (+): cAMP-dependent protein kinase catalytic subunit alpha (PRKACA) [Cytosol]; cAMP-dependent protein kinase type I-alpha regulatory subunit (PRKAR1A) [Cytosol]; G-protein signalling cascade; Beta-1 adrenergic receptor (ADRB1) [Cell Membrane]
Activation (+): cAMP-dependent protein kinase catalytic subunit alpha (PRKACA) [Cytosol]; cAMP-dependent protein kinase catalytic subunit alpha activates Voltage-depenent L-type calcium channel; Voltage-depenent L-type calcium channel (CACNA2D2, CACNA1C, CACNB1) [Cell Membrane]
Activation (+): cAMP-dependent protein kinase catalytic subunit alpha (PRKACA) [Cytosol]; cAMP-dependent protein kinase catalytic subunit alpha activates Ryanodine receptor 2; Ryanodine receptor 2 (RYR2) [sarcoplasmic reticulum]
Activation (+): Calcium [Cytosol]; Calcium activates Ryanodine receptor 2; Ryanodine receptor 2 (RYR2) [sarcoplasmic reticulum]
Activation (+): G-protein signalling cascade; Muscarinic acetylcholine receptor M2 (CHRM2) [Cell Membrane]; Acetylcholine-activated potassium channel (IKACh) (KCNJ5, KCNJ3)
Inhibition (-): Cardiac phospholamban inhibits Sarcoplasmic/endoplasmic reticulum calcium ATPase 2; Sarcoplasmic/endoplasmic reticulum calcium ATPase 2 (ATP2A2); Cardiac phospholamban (PLN) [sarcoplasmic reticulum]
Inhibition (-): Phenytoin [Cell Membrane]; Drug inhibition of Sodium channel protein type 5 subunit alpha; Voltage-gated sodium channel (INa) (SNTA1, SNTB2, SCN5A, SNTB1) [Cell Membrane]
[Calcium:Troponin] activates (+) Tropomyosin (TPM1, TPM2)

## Linked pathways
G-protein signalling cascade; Cardiac phospholamban inhibits Sarcoplasmic/endoplasmic reticulum calcium ATPase 2; cAMP-dependent protein kinase catalytic subunit alpha activates Voltage-depenent L-type calcium channel; cAMP-dependent protein kinase catalytic subunit alpha activates Ryanodine receptor 2; Calcium activates Ryanodine receptor 2; Drug inhibition of Sodium channel protein type 5 subunit alpha; Muscle Contraction via Tropomyosin

## Proteins
Catechol O-methyltransferase (COMT, P21964); Ryanodine receptor 2 (RYR2, Q92736); Sodium channel protein type 5 subunit alpha (SCN5A, Q14524); Troponin; UDP-glucuronosyltransferase 1-9 (UGT1A9, O60656); UDP-glucuronosyltransferase 1-1 (UGT1A1, P22309); UDP-glucuronosyltransferase 1-4 (UGT1A4, P22310); UDP-glucuronosyltransferase 1-6 (UGT1A6, P19224); Inward rectifier potassium channel 2 (KCNJ2, P63252); Voltage-dependent L-type calcium channel subunit alpha-1C (CACNA1C, Q13936); Potassium voltage-gated channel subfamily H member 2 (KCNH2, Q12809); Potassium voltage-gated channel subfamily KQT member 1 (KCNQ1, P51787); Epoxide hydrolase 1 (EPHX1, P07099); Voltage-dependent calcium channel subunit alpha-2/delta-2 (CACNA2D2, Q9NY47); Voltage-dependent T-type calcium channel subunit alpha-1G (CACNA1G, O43497); Voltage-dependent T-type calcium channel subunit alpha-1H (CACNA1H, O95180); Voltage-dependent L-type calcium channel subunit beta-1 (CACNB1, Q02641); Beta-1 adrenergic receptor (ADRB1, P08588); cAMP-dependent protein kinase type I-alpha regulatory subunit (PRKAR1A, P10644); Potassium voltage-gated channel subfamily E member 1 (KCNE1, P15382); Kv channel-interacting protein 2 (KCNIP2, Q9NS61); Potassium voltage-gated channel subfamily E member 2 (KCNE2, Q9Y6J6); G protein-activated inward rectifier potassium channel 1 (KCNJ3, P48549); G protein-activated inward rectifier potassium channel 4 (KCNJ5, P48544); Inward rectifier potassium channel 4 (KCNJ4, P48050); Potassium voltage-gated channel subfamily D member 3 (KCND3, Q9UK17); Potassium channel subfamily K member 1 (KCNK1, O00180); NAD(P)H dehydrogenase [quinone] 1 (NQO1, P15559); Sodium/potassium-transporting ATPase subunit alpha-2 (ATP1A2, P50993); ATP-sensitive inward rectifier potassium channel 8 (KCNJ8, Q15842); Sodium/potassium-transporting ATPase subunit alpha-3 (ATP1A3, P13637); Cytochrome P450 2E1 (CYP2E1, P05181); Cytochrome P450 1A2 (CYP1A2, P05177); Cytochrome P450 3A4 (CYP3A4, P08684); ATP-binding cassette sub-family C member 8 (ABCC8, Q09428); ATPase, (Na+)/K+ transporting, beta 4 polypeptide (B7ZKV8); Cytochrome P450 2C9 (CYP2C9, P11712); Cytochrome P450 2C19 (CYP2C19, P33261); Sodium/potassium-transporting ATPase subunit gamma (FXYD2, P54710); Beta-1-syntrophin (SNTB1, Q13884); ATP-binding cassette sub-family C member 9 (ABCC9, O60706); Sodium/potassium-transporting ATPase subunit beta-3 (ATP1B3, P54709); Potassium voltage-gated channel subfamily A member 5 (KCNA5, P22460); Disks large homolog 1 (DLG1, Q12959); Sarcoplasmic/endoplasmic reticulum calcium ATPase 2 (ATP2A2, P16615); Sodium/calcium exchanger 1 (SLC8A1, P32418); DnaJ homolog subfamily B member 11 (DNAJB11, Q9UBS4); HSP90B1 protein (HSP90B1, Q96GW1); Muscarinic acetylcholine receptor M2 (CHRM2, P08172); Stromal cell-derived factor 2-like protein 1 (SDF2L1, Q9HCN8); Endoplasmic reticulum resident protein 29 (ERP29, P30040); Protein disulfide-isomerase A4 (PDIA4, P13667); Protein disulfide-isomerase A6 (PDIA6, Q15084); Peptidyl-prolyl cis-trans isomerase B (PPIB, P23284); HYOU1 protein (HYOU1, Q6IN67); Protein disulfide-isomerase A2 (PDIA2, Q13087); 78 kDa glucose-regulated protein (HSPA5, P11021); cAMP-dependent protein kinase catalytic subunit alpha (PRKACA, P17612); Sodium/potassium-transporting ATPase subunit beta-1 (ATP1B1, P05026); Sodium/potassium-transporting ATPase subunit beta-2 (ATP1B2, P14415); Beta-2-syntrophin (SNTB2, Q13425); Alpha-1-syntrophin (SNTA1, Q13424); Sodium/potassium-transporting ATPase subunit alpha-4 (ATP1A4, Q13733); Cardiac phospholamban (PLN, P26678); Potassium/sodium hyperpolarization-activated cyclic nucleotide-gated channel 4 (HCN4, Q9Y3Q4); Sodium/potassium-transporting ATPase subunit alpha-1 (ATP1A1, P05023); ATP-sensitive inward rectifier potassium channel 11 (KCNJ11, Q14654); Putative Dol-P-Glc:Glc(2)Man(9)GlcNAc(2)-PP-Dol alpha-1,2-glucosyltransferase (ALG10B, Q5I7T1); Tropomyosin beta chain (TPM2, P07951); Tropomyosin alpha-1 chain (TPM1, P09493)

## Metabolites
4-Hydroxyphenytoin glucuronide; Adenosine diphosphate; Adenosine triphosphate; Calcium; Hydrogen Ion; Hydroxyphenytoin; NADP; NADPH; Oxygen; Phenytoin; Phenytoin arene-oxide; Phenytoin catechol; Phenytoin dihydrodiol; Phenytoin methylcatechol; Phenytoin quinone; Phosphate; Potassium; S-Adenosylhomocysteine; S-Adenosylmethionine; Sodium; Uridine 5'-diphosphate; Uridine diphosphate glucuronic acid; Water

## Description
This pathway illustrates the phenytoin targets involved in antiarrhythmic therapy. Contractile activity of cardiac myocytes is elicited via action potentials mediated by a number of ion channel proteins. During rest, or diastole, cells maintain a negative membrane potential; i.e. the inside the cell is negatively charged relative to the cells’ extracellular environment. Membrane ion pumps, such as the sodium-potassium ATPase and sodium-calcium exchanger (NCX), maintain low intracellular sodium (5 mM) and calcium (100 nM) concentrations and high intracellular potassium (140 mM) concentrations. Conversely, extracellular concentrations of sodium (140 mM) and calcium (1.8 mM) are relatively high and extracellular potassium concentrations are low (5 mM). At rest, the cardiac cell membrane is impermeable to sodium and calcium ions, but is permeable to potassium ions via inward rectifier potassium channels (I-K1), which allow an outward flow of potassium ions down their concentration gradient. The positive outflow of potassium ions aids in maintaining the negative intracellular electric potential. When cells reach a critical threshold potential, voltage-gated sodium channels (I-Na) open and the rapid influx of positive sodium ions into the cell occurs as the ions travel down their electrochemical gradient. This is known as the rapid depolarization or upstroke phase of the cardiac action potential. Sodium channels then close and rapidly activated potassium channels such as the voltage-gated transient outward delayed rectifying potassium channel (I-Kto) and the voltage-gated ultra rapid delayed rectifying potassium channel (I-Kur) open. These events make up the early repolarization phase during which potassium ions flow out of the cell and sodium ions are continually pumped out. During the next phase, known as the plateau phase, calcium L-type channels (I-CaL) open and the resulting influx of calcium ions roughly balances the outward flow of potassium channels. During the final repolarization phase, the voltage-gated rapid (I-Kr) and slow (I-Ks) delayed rectifying potassium channels open increasing the outflow of potassium ions and repolarizing the cell. The extra sodium and calcium ions that entered the cell during the action potential are extruded via sodium-potassium ATPases and NCX and intra- and extracellular ion concentrations are restored. In specialized pacemaker cells, gradual depolarization to threshold occurs via funny channels (I-f). Phenytoin is an antiepileptic drug that exhibits Class 1B antiarrhythmic activity. Although phenytoin is used to treat epileptic seizures, beneficial antiarrhythmic effects have also been observed. Phenytoin preferentially binds to sodium channels (I-Na) in their inactive state. This causes a slight delay in the rapid depolarization phase of cardiac myocyte action potentials. In contrast to Class 1A antiarrhythmic drugs (e.g. quinidine) which prolong action potential duration, phenytoin and other Class 1B antiarrhythmics reduce the refractory period or action potential duration due to their membrane stabilizing effects. Phenytoin has been found to be beneficial in the treatment of atrial and ventricular arrhythmias.

## References
PMID 17139288, PMID 12358675, PMID 12454206, PMID 19376164, PMID 8576247, PMID 11043403, PMID 15489334, PMID 8183929

Pathway: Phenytoin (Antiarrhythmic) Action Pathway (SMP0000327, PW000380)